C1b-C1y:*-O2x:C1c+C8y-C1y+C8y; O1a-O2x:*-C1y:C1b-C1x
KEGG reaction class RC03088 (atom-type changes at the reaction centre, the different atoms and the matched atoms)

[Substrate-product pairs]
Lariciresinol / Secoisolariciresinol
(-)-Lariciresinol / (+)-Secoisolariciresinol

[Reactions]
Secoisolariciresinol + NADP+ <=> Lariciresinol + NADPH + H+ (R10226)
(+)-Secoisolariciresinol + NADP+ <=> (-)-Lariciresinol + NADPH + H+ (R10228)

[Pathways]
Biosynthesis of various plant secondary metabolites (rn00999)
Metabolic pathways (rn01100)
Biosynthesis of secondary metabolites (rn01110)

[Orthologs]
pinoresinol/lariciresinol reductase [EC:1.23.1.1 1.23.1.2 1.23.1.3 1.23.1.4] (K21568)
